Metabolism of Cofactors and Vitamins:Folate biosynthesis in an organism that the file does not name
Subsystem of OptFlux repository model iCY1106, a genome-scale metabolic model of an organism that the file does not name. It holds 20 reactions and 17 genes.

- 2 GTP C10H12N5O14P3 + oxygen => 2 diphosphate + 2 Cyclic pyranopterin monophosphate in the cytoplasm. mocs1, encoded by MA-090-210.
- 2 sulfur + Cyclic pyranopterin monophosphate => oxygen + Molybdopterin in the cytoplasm. mocs2, encoded by MA-210-226.
- H2O + GTP C10H12N5O14P3 => 2 H+ + formate + 2-amino-4-hydroxy-6-(erythro-1,2,3-trihydroxypropyl)-dihydropteridine triphosphate in the cytoplasm. GTP cyclohydrolase I (EC 3.5.4.16), encoded by (MA-173-121) or (MA-326-155).
- H+ + 3 H2O + 2-amino-4-hydroxy-6-(erythro-1,2,3-trihydroxypropyl)-dihydropteridine triphosphate => 3 orthophosphate + 2-amino-4-hydroxy-6-(d-erythro-1,2,3-trihydroxypropyl)-7,8-dihydropteridine in the cytoplasm. alkaline phosphatase (EC 3.1.3.1), encoded by (MA-154-5) or (MA-334-547).
- 2-amino-4-hydroxy-6-(d-erythro-1,2,3-trihydroxypropyl)-7,8-dihydropteridine => glycolaldehyde + 2-amino-6-(hydroxymethyl)-7,8-dihydropteridin-4-ol in the cytoplasm. Dihydroneopterin aldolase (EC 4.1.2.25), encoded by MA-139-273.
- adenosine 5'-triphosphate + 2-amino-6-(hydroxymethyl)-7,8-dihydropteridin-4-ol => H+ + adenosine 5'-monophosphate + (2-amino-4-hydroxy-7,8-dihydropteridin-6-yl)methyl trihydrogen diphosphate in the cytoplasm. 2-amino-4-hydroxy-6-hydroxymethyldihydropteridine diphosphokinase (EC 2.7.6.3), encoded by MA-139-273.
- (2-amino-4-hydroxy-7,8-dihydropteridin-6-yl)methyl trihydrogen diphosphate + 4-Aminobenzoate? => diphosphate + dihydropteroate in the cytoplasm. Dihydropteroate synthase (EC 2.5.1.15), encoded by MA-139-273.
- adenosine 5'-triphosphate + l-glutamate + dihydropteroate => adenosine 5'-diphosphate + orthophosphate + 7,8-dihydrofolate in the cytoplasm. folylpolyglutamate synthase (EC 6.3.2.17), encoded by (MA-184-313) or (MA-090-308).
- H+ + NADPH + 7,8-dihydrofolate => NADP+ + tetrahydrofolate in the cytoplasm. Dihydrofolate reductase (EC 1.5.1.3), encoded by (MA-184-36) or (MA-120-337).
- NADP+ + 7,8-dihydrofolate <=> H+ + NADPH + folate in the cytoplasm. Dihydrofolate reductase (EC 1.5.1.3), encoded by (MA-184-36) or (MA-120-337).
- 2 H+ + 2 NADPH + folate => 2 NADP+ + tetrahydrofolate in the cytoplasm. Dihydrofolate reductase (EC 1.5.1.3), encoded by (MA-184-36) or (MA-120-337).
- 2-amino-6-(hydroxymethyl)-7,8-dihydropteridin-4-ol + 4-Aminobenzoate? => H2O + dihydropteroate in the cytoplasm. Dihydropteroate synthase (EC 2.5.1.15), encoded by MA-139-273.
- 2 H+ + 2 NADPH + 2-amino-4-hydroxy-6-(erythro-1,2,3-trihydroxypropyl)-dihydropteridine triphosphate => 2 NADP+ + 5,6,7,8-tetrahydrobiopterin + Triphosphate in the cytoplasm. 6-pyruvoyltetrahydropterin synthase/sepiapterin reductase (EC 4.2.3.12, 1.1.1.153), encoded by MA-184-409 and MA-213-635.
- NADP+ + 5,6,7,8-tetrahydrobiopterin => H+ + NADPH + 6,7-Dihydrobiopterin in the cytoplasm. 6,7-dihydropteridine reductase (EC 1.5.1.34), encoded by MA-153-616.
- H+ + 3 H2O + 2-amino-4-hydroxy-6-(erythro-1,2,3-trihydroxypropyl)-dihydropteridine triphosphate => 3 orthophosphate + 2-amino-4-hydroxy-6-(d-erythro-1,2,3-trihydroxypropyl)-7,8-dihydropteridine in the mitochondrion. alkaline phosphatase (EC 3.1.3.1), encoded by MA-213-12.
- 3 H2O + H+ + 2-amino-4-hydroxy-6-(erythro-1,2,3-trihydroxypropyl)-dihydropteridine triphosphate => 3 orthophosphate + 2-amino-4-hydroxy-6-(d-erythro-1,2,3-trihydroxypropyl)-7,8-dihydropteridine in the extracellular. alkaline phosphatase (EC 3.1.3.1), encoded by MA-120-166.
- 4-Aminobenzoate? + 2-amino-6-(hydroxymethyl)-7,8-dihydropteridin-4-ol => H2O + dihydropteroate in the mitochondrion. Dihydropteroate synthase (EC 2.5.1.15), encoded by MA-139-273.
- 4-Aminobenzoate? + (2-amino-4-hydroxy-7,8-dihydropteridin-6-yl)methyl trihydrogen diphosphate => diphosphate + dihydropteroate in the mitochondrion. Dihydropteroate synthase (EC 2.5.1.15), encoded by MA-139-273.
- l-glutamine + chorismate => l-glutamate + 4-Amino-4-deoxychorismate in the cytoplasm. aminodeoxychorismate synthase (EC 2.6.1.85), encoded by MA-090-282.
- 4-Amino-4-deoxychorismate <=> H+ + pyruvate + 4-Aminobenzoate? in the cytoplasm. 4-amino-4-deoxychorismate lyase (EC 4.1.3.81), no gene assigned.